# Arsenic (V)
KEGG compound C20296
Also called: Arsenic ion (5+)

## Properties
* Formula: As
* Exact mass: 74.9216
* Mol weight: 74.9216

## Pathways
* Chemical carcinogenesis (map05204)

## Cross-references
* CAS: 17428-41-0
* PubChem: 163312036
